CyclinB/CDK1
Type: complex
Organism: Homo sapiens
Identifier: SIGNOR-C17
Members: CDK1, CCNB1

Curated causal relations that act on it:
1. CDC25B (M-phase inducer phosphatase 2) up-regulates CyclinB/CDK1 (complex) by dephosphorylation.
  Evidence (PMID 7880537; Homo sapiens): Cdc25 dephosphorylates cdc2/cdk1 within the activation loop of the kinase domain to achieve full activity of the cyclin-cdk complex
2. CDC25C (M-phase inducer phosphatase 3) up-regulates the activity of CyclinB/CDK1 (complex) by dephosphorylation at Thr14 (IEKIGEGtYGVVYKG), Tyr15 (EKIGEGTyGVVYKGR).
  Evidence (PMID 10913154; Homo sapiens, U2-OS cell): Cyclin B-Cdc2 complexes are maintained in an inactive state until the end of G2 by phosphorylation of the Thr14/Tyr15 residues. Around the time of nuclear translocation of the complex, these residues are dephosphorylated, resulting in the formation of an active cyclin B-Cdc2 complex (2). As mentioned, this dephosphorylation occurs by a Cdc25 protein phosphatase. Three Cdc25 family members have been identified to date, A, B and C, the last one being the active one at the onset of mitosis. The activity of Cdc25C itself can be enhanced through phosphorylation by cyclin B-Cdc2 (9, 10). Therefore, activation of cyclin B-Cdc2 has been proposed to result in an autocatalytic feedback loop to ensure rapid activation of these complexes at the G2/M transition
3. CDKN1A (Cyclin-dependent kinase inhibitor 1) down-regulates the activity of CyclinB/CDK1 (complex) by binding.
  Evidence (PMID 10913154): P21 Inhibits Thr161 Phosphorylation of Cdc2 to Enforce the G2 DNA Damage Checkpoint The cyclin-dependent kinase inhibitor p21 is required for a sustained G2 arrest after activation of the DNA damage checkpoint. Here we have addressed the mechanism by which p21 can contribute to this arrest in G2. We show that p21 blocks the activating phosphorylation of Cdc2 on Thr161
4. GADD45A (Growth arrest and DNA damage-inducible protein GADD45 alpha) down-regulates CyclinB/CDK1 (complex) by binding.
  Evidence (PMID 10362260; Homo sapiens): Gadd45 has now been found to directly inhibit the activity of cdc2/cyclin b1 complex
5. CCNB1 (G2/mitotic-specific cyclin-B1) is a component of CyclinB/CDK1 (complex).
  Evidence (PMID 25603287; Homo sapiens): The central mitotic kinase, cyclin-dependent kinase-1 (human cdk1 is present through all stages of the cell cycle, but its activity is cell-cycle regulated by phosphorylation/dephosphorylation and cyclin binding.Cdk1-cyclin b phosphorylates ser/thr residues directly preceding pro; thus, it is classified as a proline-directed kinase.
6. CDK1 (Cyclin-dependent kinase 1) is a component of CyclinB/CDK1 (complex).
  Evidence (PMID 25603287; Homo sapiens): The central mitotic kinase, cyclin-dependent kinase-1 (human cdk1 is present through all stages of the cell cycle, but its activity is cell-cycle regulated by phosphorylation/dephosphorylation and cyclin binding.Cdk1-cyclin b phosphorylates ser/thr residues directly preceding pro; thus, it is classified as a proline-directed kinase.